EC 4.2.3.201: hydropyrene synthase

Class: Lyases (EC 4.-.-.-) > Carbon-oxygen lyases (EC 4.2.-.-) > Acting on phosphates (EC 4.2.3.-)
Reaction catalysed:
- (2E,6E,10E)-geranylgeranyl diphosphate = hydropyrene + diphosphate
Rhea reactions: (2E,6E,10E)-geranylgeranyl diphosphate = hydropyrene + diphosphate (RHEA:59224)
Comments:
- Isolated from the bacterium Streptomyces clavuligerus.
- The 1-proR hydrogen atom of geranylgeranyl diphosphate is lost in the reaction.
- The enzyme also produces hydropyrenol, isoelisabethatriene and traces of other diterpenoids. cf. EC 4.2.3.202 and EC 4.2.3.203.
Cofactors recorded on its proteins: Mg(2+) (1)
Pathways recorded on its proteins:
- Secondary metabolite biosynthesis; terpenoid biosynthesis (1)

Swiss-Prot proteins (1 in 1 organisms):
- Streptomyces clavuligerus: SCLAV_p0765 (D5SK09)
